Organism: Homo sapiens

## Subunits
G2/mitotic-specific cyclin-B1 (CCNB1, UniProt P14635). Essential for the control of the cell cycle at the G2/M (mitosis) transition.
Epsin-1 (EPN1, UniProt Q9Y6I3). Binds to membranes enriched in phosphatidylinositol 4,5-bisphosphate (PtdIns(4,5)P2). Modifies membrane curvature and facilitates the formation of clathrin-coated invaginations (By similarity). Regulates receptor-mediated endocytosis.
Protein numb homolog (NUMB, UniProt P49757). Plays a role in the process of neurogenesis. Required throughout embryonic neurogenesis to maintain neural progenitor cells, also called radial glial cells (RGCs), by allowing their daughter cells to choose progenitor over neuronal cell fate. Not required for the proliferation of neural progenitor cells before the onset of neurogenesis. Also involved postnatally in the subventricular zone (SVZ) neurogenesis by regulating SVZ neuroblasts survival and ependymal wall integrity. May also mediate local repair of brain ventricular wall damage.
RalA-binding protein 1 (RALBP1, UniProt Q15311). Can activate specifically hydrolysis of GTP bound to RAC1 and CDC42, but not RALA. Mediates ATP-dependent transport of S-(2,4-dinitrophenyl)-glutathione (DNP-SG) and doxorubicin (DOX) and is the major ATP-dependent transporter of glutathione conjugates of electrophiles (GS-E) and DOX in erythrocytes. Can catalyze transport of glutathione conjugates and xenobiotics, and may contribute to the multidrug resistance phenomenon. Serves as a scaffold protein that brings together proteins forming an endocytotic complex during interphase and also with CDK1 to switch off endocytosis, One of its substrates would be EPN1/Epsin

Enzyme or complex: RalBP1-CCNB1-AP2A-NUMB-EPN1 complex